A lipid-related gene of Macaca mulatta (LIPID MAPS Proteome Database).

Similarity: Contains 2 C2 domains.
GO function: phospholipid binding (IEA)
GO process: exocytosis (IEA)
Domains: C2 domain; Synaptotagmin-16

Together, these records describe SYT16, synaptotagmin XVI (Macaca mulatta).